(3E)-4,8-dimethylnona-1,3,7-triene biosynthesis

Organism: Arabidopsis thaliana
Source: AraCyc 15.0

Identifier: PWY-5434
Synonyms: nerolidol biosynthesis; 4,8-dimethyl-1,3(E),7-nonatriene biosynthesis; DMNT biosynthesis
Pathway class: (3E)-4,8-dimethylnona-1,3,7-triene biosynthesis
Linked pathways: (2E,6E)-farnesyl diphosphate -> trans, trans-farnesyl diphosphate biosynthesis
Evidence: experimental
References: PMID 12481088, 10805454, 16580034, 10482672, 11607499, 15796607

Summary:
General Background

The two acyclic homoterpenes (3E)-4,8-dimethylnona-1,3,7-triene (DMNT) and 4,8,12-trimethyl-1,3,7,11-tridecatetraene (TMTT) are widespread constituents of flower fragrances. These homoterpenes are released from the foliage of many plant species following herbivore damage. These compounds are part of the arsenal used in plant tritrophic 'indirect defense', which uses the volatile compounds to attract predators of the herbivores and help them locate their prey so that they do less damage to the host plants [PMID 10517823, 16723271]. It has been suggested that DMNT might be stored as a β-glucoside of its sesquiterpenoid precursor (3S,6E)-nerolidol and is cleaved by a β-glucosidase contained in the regurgitant of the feeding insect. DMNT would then be generated by an oxidative degradation as exemplified in this pathway. Synthesis of sesquiterpenes occurs in the cytosol, however, several studies have shown that the isoprene units of DMNT originate both from the cytosolic mevalonate pathway I and the plastidic methylerythritol phosphate pathway [PMID 15796607, 16580034].

About This Pathway

The FPP isoprenoid precursor to this pathway is first acted on by a terpene synthase to form nerolidol. Two different enantiomers may be formed. Different plant species have been observed to contain one or both of these enantiomers (see refs in ) and plant enzymes that produce both the R-enantiomer [PMID 12481088] and the S-enantiomer [PMID 10805454, 10482672] have been experimentally identified. 

The next step in the pathway is an oxidative degradation. This was long hypothesized to occur through the activity of a cytochrome p450 monooxygenase, but experimental proof was lacking until an Arabidopsis p450 enzyme, CYP82G1, was discovered that can catalyze the formation of DMNT from (3S,6E)-nerolidol when expressed in yeast [PMID 21088219]. CYP82G1 is unlikely to perform this function in planta because Arabidopsis thaliana col does not appear to have a nerolidol synthase. However, several potential orthologs of this enzyme in DMNT-producing species may be good candidates to test for DMNT synthase activty. For example, poplar produces DMNT [PMID 14756770] and has a member of the CYP82 family of enzymes, CYP82L2 with 53% amino acid identity to CYP82G1[PMID 21088219]. Although CYP82G1 acted on the (3S,6E)-nerolidol and a number of other plant species, such as Phaseolus lunatus (lima bean), exclusively act on the S-enantiomer, a broad survey of plants revealed that there are examples of species where both enantiomers can be used. And a direct test revealed that the R-enantiomer can be taken up and used by maize to produce DMNT [PMID 12481088].

Although there is now firm evidence that a cytochrome p450 enzyme can catalyze the formation of DMNT the exact mechanism of enzyme action is still being investigated. For instance, it is possible that CYP82G1 may promote the direct transformation of (3S,6E)-nerolidol to DMNT with the concomittant release of but-1-en-3-one as depicted in this pathway diagram. However, this reaction is labeled a "hypothetical" because this has not been experimentally verified. Interestingly, the formation of but-1-en-3-one has not been detected in reactions using an analogous compound TMTT when CYP82G1 is expressed in yeast (see TMTT biosynthesis)[PMID 21088219]. The authors state that but-1-en-3-one may not be detected because of its high chemical reactivity. However, it is also possible that a two-step conversion may occur that includes the formation of intermediate C-13 compound (E)-geranylacetone. This compound has been detected to exist in numerous plant species such as apple and Eucalyptus falcata [PMID 20860027, 20658674]. Several researchers have examined this (3S,6E)-nerolidol to DMNT chemical conversion in different plants ( and see refs in [PMID 21088219]), but further work will be required to clarify the exact manner in which the final step of this pathway is executed.

Reaction steps:
1. (2E,6E)-farnesyl diphosphate + H2O => (3S,6E)-nerolidol + diphosphate (EC 4.2.3.48; RXN-8616)
   no enzyme is linked to this step in the database
2. H+ + (3S,6E)-nerolidol + NADPH + oxygen => (3E)-4,8-dimethylnona-1,3,7-triene + but-1-en-3-one + NADP+ + 2 H2O (EC 1.14.13; RXN-11911)
   enzyme: DMNT synthase, encoded by CYP82G1 (AT3G25180.1); Km (3S,6E)-nerolidol 1.84 µM; evidence: experimental, PMID 21088219. Note: The kcat for (3S,6E)-nerolidol is 0.20 +/- 0.01 s^-1, the kcat / KM is and 0.11 +/- 0.01 s^-1 μM^-1, and the Vmax is 29.09 +/- 1.39 pkcat/mg [PMID 21088219].  In different plant species, there is evidence for the formation of the (R)-, (S)- or both enantiomers of nerolidol and they may all participate in DMNT biosynthesis. CYP82G1 activity was only tested in vitro using (3S,6E)-nerolidol, but, molecular docking prediction studies do not indicate that binding of the (R) enantiomer would be significantly disfavored [PMID 21088219].
3. (2E,6E)-farnesyl diphosphate + H2O => (3R,6E)-nerolidol + diphosphate (EC 4.2.3.49; RXN-11575)
   no enzyme is linked to this step in the database
4. H+ + (3R,6E)-nerolidol + NADPH + oxygen => (3E)-4,8-dimethylnona-1,3,7-triene + but-1-en-3-one + NADP+ + 2 H2O (EC 1.14.13; RXN-8619)
   no enzyme is linked to this step in the database

Genes (1): CYP82G1
